COMMD2
Organism: Homo sapiens
Identifier: Q86X83
Protein name: COMM domain-containing protein 2

Regulation collected from pathway and interaction resources:
- AR (Androgen receptor) regulates transcription of COMMD2 [HTRIdb; PMID 20610535]
- CTCF (Transcriptional repressor CTCF) represses transcription of COMMD2 [ARACNe-GTEx, ORegAnno, PAZAR, DoRothEA confidence A; PMID 22951020]
- Binding partners, no direction known: CCDC22 [HINT, IntAct; PMID 23563313, 26496610, 33961781, 35271311, 37172566, 38459129]; CCDC93 [HINT, IntAct; PMID 25355947, 26496610, 33961781, 35271311, 37172566, 38459129]; COMMD1 [HINT, HPRD, IntAct, SPIKE; PMID 15799966, 33961781, 35271311, 37172566]; COMMD3 [HINT, HuRI, IntAct; PMID 30833792, 33961781, 37172566, 38459129, 32296183]

Intercellular roles and location: intracellular